Pathway figure: Synthetic Methods for the Preparation of Conformationally Restricted Analogues of Nicotine
Paper: Synthetic Methods for the Preparation of Conformationally Restricted Analogues of Nicotine. Biswajit Panda, et al. Molecules. 2021 Dec;26(24):7544. PMC8706964, SF2

Caption: Synthesis of conformationally restricted nicotine analogue 4 developed in 1983 by Seeman and co-workers []. The catalytic species involved in the synthetic pathway are indicated in blue.
